Category: Class-I pyridoxal-phosphate-dependent aminotransferase
Organism: Homo sapiens
Source: UniProt family, family

Members (11):
AADAT, ACCS, ACCSL, GOT1, GOT1L1, GOT2, GPT, GPT2, KYAT1, KYAT3, TAT